ALKAL1: pathway-derived functional interactions
Reactome functional interaction network. Organism: Homo sapiens.

ALKAL1 is functionally linked, without direction, to [same complex, shared input] GRB2, IRS1, LTK, PIK3CA, PIK3CB, PIK3R1, PIK3R2, SOS1, TNK2.